SynGO synapse annotation of Nrxn2
Organism: Mus musculus
Type: Gene Ontology causal activity model
Rationale: "Strikingly, the added "new" synapses that were induced by the deletion of Nrxn2 were more powerful and had a higher release probability than Nrxn2-containing synapses. The increase in release probability was again documented by three approaches: a decreased paired-pulse ratio (PPR) (Fig. 3E), a decreased coefficient of variation of synaptic responses (Fig. 3, F and J), and an enhanced inactivation rate of synaptic responses in the presence of MK-801 (Fig. 3, K to M)." Authors note that this is unexpected and in contrast to Nrxn2's well studied family members Nrxn1 and Nrxn3, where deletions cause impairments in synaptic transmission in both mouse and human neurons (e.g. PMID:26279266, PMID:26030848).. Experimental description: Evidence for species, from main text: "Thus, we generated Nrxn2 conditional KO (cKO) mice that enable the deletion of all Nrxn2 isoforms." The Nrxn2 conditional knockout, described in Figure 1a, affects both Nrxn2-alpha and Nrxn2-beta; "To examine the function of Nrxn2, we generated cKO and constitutive KO mice that delete expression of all functional Nrxn2 transcripts (Fig. 1A), in contrast to the constitutive Nrxn2α KO mice that we reported earlier, and that do not delete Nrxn2β expression (32)."

Annotated activities:
1. activity of Nrxn2 [PMID 36608123]
   part of: presynaptic modulation of chemical synaptic transmission (occurs in glutamatergic synapse (part of hippocampal formation)) [PMID 36608123]

Gene products: Nrxn2